Transport systems of one family in the Transporter Classification Database (Putative transport proteins).

Uncharacterized protein of 534 aas and 6 TMSs
Example: UP of Candidatus Saccharibacteria bacterium
Protein: AKM80371 - AKM80371.1 membrane protein of unknown function - Candidatus Saccharibacteria bacterium GW2011_GWC2_44_17 - 5 TMS

Uncharacterized protein of 589 aas and 6 TMSs.
Example: UP of Candidatus Gottesmanbacteria bacterium
Protein: OGG04918.1 - hypothetical protein A2Z33_06490 - Candidatus Gottesmanbacteria bacterium RBG_16_52_11 - 7 TMS

Uncharacterized protein of 510 aas and 6 TMSs.
Example: UP of Candidatus Taylorbacteria bacterium
Protein: PIQ69191.1 - hypothetical protein COV91_00105 - Candidatus Taylorbacteria bacterium CG11_big_fil_rev_8_21_14_0_20_46_11 - 7 TMS

Name of this entry: The Uncharacterized Bacterial Protein-9 (UBUP9) Family (TC 9.B.260).